Pathway figure: Summary of interactions between diet-induced obesity and tumor growth in Drosophila
Paper: The interplay between obesity and cancer: a fly view. Susumu Hirabayashi. Dis Model Mech. 2016 Sep 1;9(9):917-926. PMC5047690, Fig. 3
Candidate Drosophila melanogaster genes, from OCR of the figure and alias matching: InR, ras, wg, key

Caption: Summary of interactions between diet-induced obesity and tumor growth in Drosophila. (A) Under conditions of a normal diet, Ras and Src co-activated cells develop into benign localized tumors. A proportion of Ras and Src co-activated cells that are adjacent to the wild-type cells undergo apoptotic cell death. (B) Under conditions of a HSD, wild-type cells develop insulin resistance, whereas Ras and Src co-activated cells evade insulin resistance, promote increased insulin signaling and resist apoptotic cell death, leading to malignant tumor progression. (C) Ras and Src co-activated tumors promote malignant tumor progression through a SIK-Yki-Wg-InR signaling circuit. Diet-induced obesity promotes SIK activity in Ras and Src co-activated cells, leading to the downregulation of the Hippo signaling pathway. This results in increased Yki activity and in increased Wg expression. Increased Wg signaling increases expression of the InR, leading to increased insulin sensitivity and to the evasion of insulin resistance. Increased insulin signaling in Ras and Src co-activated cells further promotes SIK activity, forming a feed-forward circuit. InR, insulin receptor; SIK, salt-inducible kinase; Wg, Wingless; Yki, Yorkie.
